# PtdIns transfer protein
Organism: Homo sapiens
Source: UniProt family, family

Members (6):
1. PITPNA, PITPNB, PITPNC1, PITPNM1, PITPNM2, PITPNM3